ALY2 (SGD:S000003620)
Organism: Saccharomyces cerevisiae S288C
Type: Gene Ontology causal activity model

Annotated activities:
- ALY2 acts in ubiquitin-dependent endocytosis [PMID 18976803]
- ALY2 acts causally upstream of or within regulation of intracellular pH [PMID 38248315]
- ALY2 acts in positive regulation of ubiquitin-dependent endocytosis (input DIP5) [PMID 20956561]
- ALY2 acts in regulation of intracellular transport [PMID 20739461]
- ALY2 acts in ubiquitin-dependent endocytosis (part of cellular response to L-arginine; input PUT4) [PMID 32800549]
- ALY2 has protein-macromolecule adaptor activity; input RSP5 [PMID 20956561]
- ALY2 has protein-macromolecule adaptor activity; input DIP5 [PMID 20956561]
- ALY2 has ubiquitin protein ligase binding; input RSP5 [PMID 18976803]
Other statements:
- ALY2 (located in cytoplasm) [PMID 14562095]
- ALY2 (located in cytosol) [PMID 26928762]
- ALY2 (located in early endosome) [PMID 20739461]
- ALY2 (located in late endosome) [PMID 20739461]